# Serpina1c
Organism: Mus musculus
Protein name: Alpha-1-antitrypsin 1-3

Receptors in cell-cell communication lists:
1. Lrp1 (Prolow-density lipoprotein receptor-related protein 1): listed by LIANA mouse consensus
2. Pld2 (Phospholipase D2): listed by Cain 2020